An enzyme

Reaction:
* S-adenosyl-L-methionine + N-acetylserotonin = S-adenosyl-L-homocysteine + melatonin

Reactions in KEGG:
* S-Adenosyl-L-methionine + 5-Hydroxyindoleacetate <=> S-Adenosyl-L-homocysteine + 5-Methoxyindoleacetate (R04905)
* S-Adenosyl-L-methionine + N-Acetylserotonin <=> S-Adenosyl-L-homocysteine + Melatonin (R03130)

Substrates:
* S-adenosyl-L-methionine; N-acetylserotonin

Products:
* S-adenosyl-L-homocysteine; melatonin

Pathways:
* Tryptophan metabolism (map00380)
* Metabolic pathways (map01100)
* Biosynthesis of secondary metabolites (map01110)

The enzyme described above: acetylserotonin O-methyltransferase
EC 2.1.1.4
Class: Transferases > Transferring one-carbon groups > Methyltransferases
Systematic name: S-adenosyl-L-methionine:N-acetylserotonin O-methyltransferase
Also called: hydroxyindole methyltransferase; hydroxyindole O-methyltransferase; N-acetylserotonin O-methyltransferase; acetylserotonin methyltransferase

Comment:
* Some other hydroxyindoles also act as acceptor, but more slowly.

Orthologs:
* acetylserotonin O-methyltransferase, plant (ASMT, K22588): Arabidopsis AT4G35150, AT4G35160
* acetylserotonin O-methyltransferase (MTS1, K29202): Arabidopsis AT4G02405
* caffeic acid 3-O-methyltransferase / acetylserotonin O-methyltransferase / flavone 3'-O-methyltransferase (COMT, K13066): Arabidopsis OMT1
* acetylserotonin O-methyltransferase (ASMT, K00543): human ASMT

History:
* EC 2.1.1.4 created 1961

References:
* AXELROD J and WEISSBACH H. Purification and properties of hydroxyindole-O-methyl transferase. J Biol Chem 236:211-3 (1961) PMID:13685335
